skia (ZFIN:ZDB-GENE-990715-9)
GO-CAM causal activity model. Organism: Danio rerio.

Annotated activities:
- skia acts causally upstream of or within cardiac conduction [genetic interaction: PMID 23768516]
- skia acts causally upstream of or within heart looping [mutant phenotype: PMID 23023332]
- skia acts causally upstream of or within cartilage development [mutant phenotype: PMID 23023332]
- skia acts causally upstream of or within dorsal/ventral pattern formation [direct assay: PMID 10906458]
Other statements:
- skia (located in nucleus) [direct assay: PMID 10906458]